# Intercalated disks
Organism: Homo sapiens
Source: UniProt tissue, tissue

Members (5):
- CXADR, DSC2, GJA1, PKP2, SYMPK